Curated chemical-gene interactions, Comparative Toxicogenomics Database (part 1 of 2)
Organism: Homo sapiens

The compound results in decreased phosphorylation of protein:
- EGFR, MAPK1, MAPK3, NFE2L2 (PMID 33148531)
- BAD, PXN, SRC (PMID 17186241)
- AKT1 (PMID 16236484)
- IQGAP1 (PMID 33087447)
- L1CAM (PMID 29109170)
- LYN (PMID 15175350)
- STAT3 (PMID 29894800)

The compound results in decreased expression of protein:
- SNAI1, SNAI2, VIM (PMID 35044086)
- CCND1, MYC (PMID 17186241)
- BCL2 (PMID 15175350)
- CDH1 (PMID 32956863)
- PTGS2 (PMID 29894800)
- RRM2 (PMID 15073106)
- TYMS (PMID 18794807)

The compound results in increased expression of protein:
- CDH1, KRT18 (PMID 35044086)
- CTSD, ICAM1 (PMID 23864846)
- MMP2 (PMID 32956863)

The compound results in decreased expression of mRNA:
- BCL2 (PMID 15175350)
- CDC25C (PMID 25051199)
- RRM2 (PMID 15073106)
- TYMS (PMID 18794807)

The compound results in decreased activity of protein:
- CXCL8 (PMID 19401270)
- SRC (PMID 17186241)

The compound results in increased activity of protein:
- CYP1A1 (PMID 25082669)

The compound results in increased expression of mRNA:
- CYP1A1 (PMID 25082669)

The compound results in decreased expression of protein modified form:
- SRC (PMID 33148531)

Interactions in context:
- the compound inhibits the reaction [Serotonin results in increased expression of ACAT1 protein] (PMID 16157345)
- the compound inhibits the reaction [Alprenolol promotes the reaction [[ADRB1 protein co-treated with EGFR protein] results in increased phosphorylation of MAPK1 protein]] (PMID 18787115)
- the compound inhibits the reaction [Alprenolol promotes the reaction [[ADRB1 protein co-treated with EGFR protein] results in increased phosphorylation of MAPK3 protein]] (PMID 18787115)
- the compound inhibits the reaction [Alprenolol promotes the reaction [ADRB1 protein results in increased phosphorylation of EGFR protein]] (PMID 18787115)
- the compound inhibits the reaction [Carvedilol promotes the reaction [[ADRB1 protein co-treated with EGFR protein] results in increased phosphorylation of MAPK1 protein]] (PMID 18787115)
- the compound inhibits the reaction [Carvedilol promotes the reaction [[ADRB1 protein co-treated with EGFR protein] results in increased phosphorylation of MAPK3 protein]] (PMID 18787115)
- the compound inhibits the reaction [Carvedilol promotes the reaction [ADRB1 protein results in increased phosphorylation of EGFR protein]] (PMID 18787115)
- the compound inhibits the reaction [Dobutamine promotes the reaction [[ADRB1 protein co-treated with EGFR protein] results in increased phosphorylation of MAPK1 protein]] (PMID 18787115)
- the compound inhibits the reaction [Dobutamine promotes the reaction [[ADRB1 protein co-treated with EGFR protein] results in increased phosphorylation of MAPK3 protein]] (PMID 18787115)
- the compound inhibits the reaction [Dobutamine promotes the reaction [ADRB1 protein results in increased phosphorylation of EGFR protein]] (PMID 18787115)
- the compound promotes the reaction [AHR protein binds to ARNT protein] (PMID 25082669)
- AHR mutant form inhibits the reaction [the compound results in increased expression of CYP1A1 mRNA] (PMID 25082669)
- the compound inhibits the reaction [EGF protein results in increased phosphorylation of AKT1 protein] (PMID 27087131)
- the compound inhibits the reaction [Fluorouracil results in increased phosphorylation of AKT1 protein] (PMID 18794807)
- the compound inhibits the reaction [P2RY1 protein results in increased phosphorylation of and results in increased activity of AKT1 protein] (PMID 16236484)
- the compound inhibits the reaction [Zinc results in increased phosphorylation of AKT1 protein] (PMID 15980035)
- the compound inhibits the reaction [Nicotine results in increased expression of ALOX5 protein] (PMID 14569062)
- [RTKI cpd co-treated with the compound] inhibits the reaction [Nicotine results in increased expression of ALOX5 protein] (PMID 14569062)
- the compound inhibits the reaction [Folic Acid results in increased activity of ARHGAP35 protein] (PMID 23178654)
- [Tamoxifen co-treated with the compound] affects the localization of BAX protein (PMID 17186241)
- [Tamoxifen co-treated with the compound] results in increased expression of BCL2 protein (PMID 17186241)
- the compound inhibits the reaction [Oxygen deficiency results in increased expression of BIRC3 mRNA] (PMID 17671207)
- the compound inhibits the reaction [Resveratrol promotes the reaction [ESR1 protein binds to BMP2 promoter]] (PMID 17513867)
- the compound inhibits the reaction [Resveratrol results in increased expression of BMP2 protein] (PMID 17513867)
- the compound inhibits the reaction [allyl isothiocyanate results in decreased cleavage of CASP3 protein] (PMID 23219522)
- the compound inhibits the reaction [(Cr(salprn)(H2O)2)ClO4 results in increased activity of CASP3 protein] (PMID 15124906)
- the compound inhibits the reaction [tris(1,10-phenanthroline)chromium(III) chloride results in increased activity of CASP3 protein] (PMID 15124906)
- the compound inhibits the reaction [Toluene 2,4-Diisocyanate analog results in increased phosphorylation of CAV1 protein] (PMID 30261222)
- the compound inhibits the reaction [Estradiol results in increased expression of CCNA2 mRNA] (PMID 25616260)
- Tamoxifen promotes the reaction [the compound results in decreased expression of CCND1 protein] (PMID 17186241)
- the compound affects the reaction [Chlorpyrifos results in decreased expression of CDH1 protein] (PMID 32956863)
- [the compound co-treated with Fulvestrant] inhibits the reaction [Chlorpyrifos results in decreased expression of and affects the localization of CDH1 protein] (PMID 32956863)
- the compound inhibits the reaction [4-cresol sulfate results in decreased expression of CDH1 protein] (PMID 31873818)
- the compound inhibits the reaction [[afimoxifene co-treated with EGF protein] results in increased expression of CDH1 protein] (PMID 19593637)
- the compound inhibits the reaction [afimoxifene results in increased expression of CDH1 protein] (PMID 19593637)
- the compound inhibits the reaction [Estradiol results in decreased expression of CDH1 protein] (PMID 35044086)
- the compound inhibits the reaction [Folic Acid results in increased expression of CDKN1A protein] (PMID 26056802)
- the compound inhibits the reaction [Particulate Matter results in increased expression of CDKN1A mRNA] (PMID 19329556)
- the compound inhibits the reaction [Particulate Matter results in increased expression of CDKN1A protein] (PMID 19329556)
- the compound inhibits the reaction [Vehicle Emissions results in increased expression of CDKN1A mRNA] (PMID 19329556)
- the compound inhibits the reaction [Vehicle Emissions results in increased expression of CDKN1A protein] (PMID 19329556)
- the compound inhibits the reaction [CDKN1B protein binds to SRC protein] (PMID 28215542)
- the compound inhibits the reaction [Folic Acid results in increased expression of CDKN1B protein] (PMID 26056802)
- the compound inhibits the reaction [Tetrachlorodibenzodioxin results in increased expression of CSF1 mRNA] (PMID 19147701)
- [the compound co-treated with Fulvestrant] inhibits the reaction [Chlorpyrifos results in decreased expression of and affects the localization of CTNNB1 protein] (PMID 32956863)
- the compound inhibits the reaction [Chlorpyrifos results in decreased expression of and affects the localization of CTNNB1 protein] (PMID 32956863)
- the compound inhibits the reaction [Toluene 2,4-Diisocyanate analog affects the localization of CTNNB1 protein] (PMID 30261222)
- Arsenic Trioxide promotes the reaction [the compound results in increased expression of CTSD protein] (PMID 23864846)
- Tretinoin promotes the reaction [the compound results in increased expression of CTSD protein] (PMID 23864846)
- [2-(2-amino-3-methoxyphenyl)-4H-1-benzopyran-4-one co-treated with the compound] inhibits the reaction [CXCL8 protein results in increased secretion of MMP9 protein] (PMID 15831558)
- [the compound co-treated with chelerythrine] inhibits the reaction [CXCL8 protein results in increased secretion of MMP9 protein] (PMID 15831558)
- the compound inhibits the reaction [deoxynivalenol results in increased expression of CXCL8 protein] (PMID 20181660)
- the compound inhibits the reaction [Ozone results in increased expression of CXCL8 protein] (PMID 25303742)
- 3'-methoxy-4'-nitroflavone inhibits the reaction [the compound results in increased activity of CYP1A1 protein] (PMID 25082669)
- the compound inhibits the reaction [EGF protein results in increased expression of MMP9 protein] (PMID 27087131)
- the compound inhibits the reaction [EGF protein results in increased phosphorylation of EGFR protein] (PMID 27087131)
- the compound inhibits the reaction [EGF protein results in increased phosphorylation of MAPK1 protein] (PMID 27087131)
- the compound inhibits the reaction [EGF protein results in increased phosphorylation of MAPK3 protein] (PMID 27087131)
- the compound inhibits the reaction [EGF protein results in increased phosphorylation of SRC protein] (PMID 21145940)
- the compound inhibits the reaction [Capsaicin results in increased phosphorylation of EGFR protein] (PMID 20660715)
- the compound inhibits the reaction [[Clioquinol binds to Copper] which results in increased phosphorylation of and results in increased activity of EGFR protein] (PMID 18346929)
- the compound inhibits the reaction [Nicotine results in increased phosphorylation of EGFR protein] (PMID 14569062)
- the compound inhibits the reaction [Ozone results in increased phosphorylation of EGFR protein] (PMID 25303742)
- the compound inhibits the reaction [Particulate Matter results in increased phosphorylation of EGFR protein] (PMID 17028263)
- the compound inhibits the reaction [Sirolimus results in increased phosphorylation of EGFR protein] (PMID 19151764)
- the compound inhibits the reaction [Vehicle Emissions results in increased phosphorylation of EGFR protein] (PMID 17028263)
- the compound inhibits the reaction [Zinc results in increased phosphorylation of EGFR protein] (PMID 12915106, 15980035)
- [the compound results in decreased activity of SRC protein] inhibits the reaction [Hexachlorobenzene results in increased phosphorylation of EGFR protein] (PMID 21205633)
- the compound inhibits the reaction [Estradiol results in increased phosphorylation of ESR1 protein] (PMID 15615701)
- the compound inhibits the reaction [Fulvestrant promotes the reaction [ESR1 protein binds to IGF1R protein]] (PMID 19815064)
- the compound inhibits the reaction [Resveratrol affects the localization of ESR1 protein] (PMID 17513867)
- the compound inhibits the reaction [Resveratrol results in increased activity of ESR1 protein] (PMID 17513867)
- the compound inhibits the reaction [Resveratrol results in increased phosphorylation of ESR1 protein] (PMID 15615701)
- [the compound results in decreased activity of SRC protein] which affects the localization of ESR1 protein (PMID 19815064)
- the compound inhibits the reaction [Fulvestrant results in increased expression of ESRRA mRNA] (PMID 20211987)
- the compound inhibits the reaction [Tamoxifen results in increased expression of ESRRA mRNA] (PMID 20211987)
- the compound inhibits the reaction [Estradiol results in increased expression of FOS protein] (PMID 15090535)
- the compound inhibits the reaction [Genistein results in increased expression of FOS protein] (PMID 15090535)
- the compound inhibits the reaction [Quercetin results in increased expression of FOS protein] (PMID 15090535)
- [the compound results in decreased activity of SRC protein] inhibits the reaction [Cadmium Chloride results in decreased activity of FOXO3 protein] (PMID 23673518)
- [the compound results in decreased activity of SRC protein] inhibits the reaction [Cadmium Chloride results in increased phosphorylation of FOXO3 protein] (PMID 23673518)
- the compound inhibits the reaction [bis(2-hydroxy-2-ethylbutanoato)oxochromate(V) results in increased phosphorylation of FYN protein] (PMID 14572611)
- the compound inhibits the reaction [Potassium Dichromate results in increased phosphorylation of FYN protein] (PMID 14572611)
- the compound inhibits the reaction [[cobaltous chloride results in increased activity of SRC protein] which results in increased expression of HIF1A protein] (PMID 15735682)
- the compound inhibits the reaction [deoxynivalenol results in increased expression of HOXA7 mRNA] (PMID 19438726)
- the compound inhibits the reaction [2,4,5,2',4',5'-hexachlorobiphenyl results in increased expression of ICAM1 protein] (PMID 19632255)
- the compound promotes the reaction [Arsenic Trioxide promotes the reaction [Tretinoin results in increased expression of ICAM1 protein]] (PMID 24953245)
- Arsenic Trioxide promotes the reaction [the compound results in increased expression of ICAM1 protein] (PMID 23864846)
- Tretinoin promotes the reaction [the compound results in increased expression of ICAM1 protein] (PMID 23864846)
- the compound inhibits the reaction [chromium hexavalent ion results in increased expression of IRF7 mRNA] (PMID 19994902)
- the compound promotes the reaction [[Arsenic Trioxide co-treated with Tretinoin] results in increased expression of ITGAM protein] (PMID 24953245)
- [the compound results in decreased activity of SRC protein] promotes the reaction [manganese chloride affects the localization of and affects the activity of [ITGB3 protein binds to ITGAV protein]] (PMID 15213856)
- the compound inhibits the reaction [MIF protein results in increased phosphorylation of JUN protein] (PMID 16872482)
- the compound inhibits the reaction [Dihydrotestosterone results in increased expression of KLK3 mRNA] (PMID 34713388)
- the compound inhibits the reaction [Dihydrotestosterone results in increased secretion of KLK3 protein] (PMID 34713388)
- the compound inhibits the reaction [deoxynivalenol results in increased expression of KMT2A mRNA] (PMID 19438726)
- the compound inhibits the reaction [Plant Extracts results in decreased expression of KRT14 mRNA] (PMID 25051199)
- the compound inhibits the reaction [Estradiol results in decreased expression of KRT18 protein] (PMID 35044086)
- the compound inhibits the reaction [bis(2-hydroxy-2-ethylbutanoato)oxochromate(V) results in increased phosphorylation of LCK protein] (PMID 14572611)
- the compound inhibits the reaction [Potassium Dichromate results in increased phosphorylation of LCK protein] (PMID 14572611)
- the compound inhibits the reaction [bis(2-hydroxy-2-ethylbutanoato)oxochromate(V) results in increased phosphorylation of LYN protein] (PMID 14572611)
- the compound inhibits the reaction [N-Formylmethionine Leucyl-Phenylalanine results in increased phosphorylation of LYN protein] (PMID 25980585)
- the compound inhibits the reaction [Potassium Dichromate results in increased phosphorylation of LYN protein] (PMID 14572611)
- the compound inhibits the reaction [deoxynivalenol results in increased phosphorylation of MAP2K6 protein] (PMID 20181660)
- the compound inhibits the reaction [deoxynivalenol results in increased phosphorylation of MAP3K5 protein] (PMID 20181660)
- the compound inhibits the reaction [allyl isothiocyanate results in increased phosphorylation of MAPK1 protein] (PMID 23219522)
- the compound inhibits the reaction [Cadmium Chloride results in increased phosphorylation of and results in increased activity of MAPK1 protein] (PMID 27071941)
- the compound inhibits the reaction [[Clioquinol binds to Copper] which results in increased phosphorylation of and results in increased activity of MAPK1 protein] (PMID 18346929)
- the compound inhibits the reaction [daidzein results in increased phosphorylation of MAPK1 protein] (PMID 16840783)
- the compound inhibits the reaction [Equol results in increased phosphorylation of MAPK1 protein] (PMID 16840783)
- the compound inhibits the reaction [Estradiol results in increased phosphorylation of and results in increased activity of MAPK1 protein] (PMID 27071941)
- the compound inhibits the reaction [Estradiol results in increased phosphorylation of MAPK1 protein] (PMID 15930183)
- the compound inhibits the reaction [Folic Acid results in increased phosphorylation of MAPK1 protein] (PMID 26056802)
- the compound inhibits the reaction [Formaldehyde results in increased phosphorylation of MAPK1 protein] (PMID 23219522)
- the compound inhibits the reaction [Genistein results in increased phosphorylation of MAPK1 protein] (PMID 16840783)
- the compound inhibits the reaction [Resveratrol results in increased phosphorylation of and results in increased activity of MAPK1 protein] (PMID 15615701)
- the compound inhibits the reaction [Sirolimus results in increased phosphorylation of MAPK1 protein] (PMID 19151764)
- the compound inhibits the reaction [sodium arsenite results in increased phosphorylation of and results in increased activity of MAPK1 protein] (PMID 27071941)
- the compound inhibits the reaction [Tamoxifen results in increased phosphorylation of and results in increased activity of MAPK1 protein] (PMID 20211987)
- [the compound results in decreased activity of SRC protein] inhibits the reaction [Equol results in increased phosphorylation of MAPK1 protein] (PMID 21300668)
- the compound inhibits the reaction [allyl isothiocyanate results in increased phosphorylation of MAPK3 protein] (PMID 23219522)
- the compound inhibits the reaction [Cadmium Chloride results in increased phosphorylation of and results in increased activity of MAPK3 protein] (PMID 27071941)
- the compound inhibits the reaction [[Clioquinol binds to Copper] which results in increased phosphorylation of and results in increased activity of MAPK3 protein] (PMID 18346929)
- the compound inhibits the reaction [daidzein results in increased phosphorylation of MAPK3 protein] (PMID 16840783)
- the compound inhibits the reaction [Equol results in increased phosphorylation of MAPK3 protein] (PMID 16840783)
- the compound inhibits the reaction [Estradiol results in increased phosphorylation of and results in increased activity of MAPK3 protein] (PMID 15615701, 27071941)
- the compound inhibits the reaction [Estradiol results in increased phosphorylation of MAPK3 protein] (PMID 15930183)
- the compound inhibits the reaction [Folic Acid results in increased phosphorylation of MAPK3 protein] (PMID 26056802)
- the compound inhibits the reaction [Formaldehyde results in increased phosphorylation of MAPK3 protein] (PMID 23219522)
- the compound inhibits the reaction [Genistein results in increased phosphorylation of MAPK3 protein] (PMID 16840783)
- the compound inhibits the reaction [Resveratrol results in increased phosphorylation of and results in increased activity of MAPK3 protein] (PMID 15615701)
- the compound inhibits the reaction [Sirolimus results in increased phosphorylation of MAPK3 protein] (PMID 19151764)
- the compound inhibits the reaction [sodium arsenite results in increased phosphorylation of and results in increased activity of MAPK3 protein] (PMID 27071941)
- the compound inhibits the reaction [Tamoxifen results in increased phosphorylation of and results in increased activity of MAPK3 protein] (PMID 20211987)
- [the compound results in decreased activity of SRC protein] inhibits the reaction [Equol results in increased phosphorylation of MAPK3 protein] (PMID 21300668)

Compound: AG 1879 (MeSH C412373)
